EC 1.1.1.219: dihydroflavonol 4-reductase (BRENDA) (part 4 of 5)
Reaction: a (2R,3S,4S)-leucoanthocyanidin + NADP+ = a (2R,3R)-dihydroflavonol + NADPH + H+

pH range:
- 4 (less than 10% residual activity); Camellia sinensis [Mei 2019]
- 4-8; Komagataella phaffii [Bulut 2016]
- 5.1-7.2 (about half-maximal activity at pH 5.1 and 7.2); Matthiola incana [Heller 1985]
- 6-7 (maximum DFR activities achieved towards dihydroflavonols and flavanones); Anthurium andraeanum [Leonard 2008]
- 6-7.5; Oryza sativa [Hayashi 2005]
- 6.4-7.4; Onobrychis viciifolia [Singh 1997]
- 6.4-8 (no significant variations in activity); Pseudotsuga menziesii [Stafford 1984]

Temperature optimum:
- 25 °C (assay at); Matthiola incana, Fragaria x ananassa [Heller 1985, Cao 2010]
- 28 °C; Carthamus tinctorius [Ahmad 2020]
- 30 assay at; Ginkgo biloba [Hua 2013]
- 30 °C; Onobrychis viciifolia, Oryza sativa [Singh 1997, Hayashi 2005]
- 30 °C (assay at); Cryptomeria japonica, Matthiola incana, Gerbera hybrid cultivar, Dianthus caryophyllus, Rosa hybrid cultivar, Solanum lycopersicum, Callistephus chinensis, Medicago truncatula, Delphinium grandiflorum, Delphinium nudicaule, Delphinium cardinale [Ishikura 1988, Martens 2002, Xie 2004, Miyagawa 2015]
- 40 °C; Fragaria x ananassa [Miosic 2014]
- 40-45 °C; Komagataella phaffii [Bulut 2016]

Temperature range:
- 25-30 °C (maximum DFR activities achieved towards dihydroflavonols and flavanones); Anthurium andraeanum [Leonard 2008]

pI:
- 5.2 (sequence calculation); Brassica rapa subsp. pekinensis [Ahmed 2014]
- 5.21 (sequence calculation); Brassica rapa subsp. pekinensis [Ahmed 2014]
- 5.26 (sequence calculation); Brassica rapa subsp. pekinensis [Ahmed 2014]
- 5.36 (sequence calculation); Brassica rapa subsp. pekinensis [Ahmed 2014]
- 5.41 (sequence calculation); Brassica rapa subsp. pekinensis [Ahmed 2014]
- 5.45 (sequence calculation); Brassica rapa subsp. pekinensis [Ahmed 2014]
- 5.49 (sequence calculation); Brassica rapa subsp. pekinensis [Ahmed 2014]
- 5.66 (sequence calculation); Brassica rapa subsp. pekinensis [Ahmed 2014]
- 5.7 (calculated from sequence); Camellia sinensis [Mei 2019]
- 5.9 (sequence calculation); Brassica rapa subsp. pekinensis [Ahmed 2014]
- 5.96; Citrus sinensis [Lo Piero 2006]
- 6.09 (sequence calculation); Brassica rapa subsp. pekinensis [Ahmed 2014]
- 6.2 (calculated); Camellia sinensis [Singh 2009]
- 6.2 (sequence calculation); Brassica rapa subsp. pekinensis [Ahmed 2014]
- 6.22 (sequence analysis); Camellia sinensis [Singh 2009]
- 7 (calculated from sequence); Lotus japonicus [Duan 2019]
- 8.65 (sequence calculation); Brassica rapa subsp. pekinensis [Ahmed 2014]
- 8.7 (calculated from sequence); Carthamus tinctorius [Ahmad 2020]

Thermal stability:
- 30 °C (stable up to); Fragaria x ananassa [Miosic 2014]
- 45 °C (30 min, loss of activity); Camellia sinensis [Mei 2019]
- 50 °C (5 min, rapid inactivation); Komagataella phaffii [Bulut 2016]

Storage:
- -20°C, 20% loss of activity within 2 days, 2-mercaptoethanol protects; Cryptomeria japonica [Ishikura 1988]
- -20°C, 57% loss of activity after 4 months, 2-mercaptoethanol protects; Cryptomeria japonica [Ishikura 1988]
- -70°C, 10% glycerol, crude extract stable for several weeks; Matthiola incana [Heller 1985]
- 1°C, after 4 days of storage decrease in enzyme activity; Fragaria x ananassa [Cao 2010]
- 4°C, 50% loss of activity in 100 days; Komagataella phaffii [Bulut 2016]
- 5°C, stable for 36 h; Onobrychis viciifolia [Singh 1997]

Crystal structure:
- DFR-NADP+-flavonol (myricetin and quercetin) complexes, at room temperature, by hanging-drop vapour diffusion method. Complex DFR-NADP+-myricetin belongs to space group P21 (unit-cell parameters a = 47.23, b = 177.96, c = 92.60 A, beta = 104.8°). Complex DFR-NADP+-quercetin belongs to space group P6122 (unit-cell parameters a = b = 174.94, c = 290.18 A); Vitis vinifera [Trabelsi 2008]
- molecular docking of substrates. A phenol ring of dihydrokaempferol, a catechol ring of dihydroquercetin, and a pyrogallol ring of dihydromyricetin respectively have two, three, and four hydrogen bonds formed with side chains of residue Asn132; Fagopyrum esculentum subsp. esculentum [Katsu 2017]
- molecular docking of substrates. The number of hydrogen bonds is one, two, and two for the corresponding phenol, catechol, and pyrogallol rings, respectively; Fagopyrum esculentum subsp. esculentum [Katsu 2017]
- purified recombinant enzyme in complex with NADPH and dihydroquercetin, X-ray diffraction structure determination and analysis at 1.8 A resolution; Vitis vinifera [Petit 2007]

Cloning:
- allele of DFR associated with red color, under the control of a doubled CaMV 35S promoter and tobacco etch virus translational enhancer introduced into the potato cultivar Prince Hairy (genotype dddd rrrr P-), which has white tubers and pale blue flowers; Solanum tuberosum [Zhang 2009]
- DFR2, DFR3 and DFR5 were expressed in Escherichia coli; Lotus japonicus [Shimada 2005]
- enzyme expression analysis under UV-light irradiation, overview; Brassica rapa [Zhou 2007]
- Escherichia coli strains transformed with plasmid pTrcHis2-DFR to only express DFR. Escherichia coli strains harboring plasmid pET-DFR-LAR expressing DFR and leucoanthocyanidin reductase; Anthurium andraeanum [Chemler 2009]
- exprerssion in Escherichia coli, Nicotiana benthamiana, and onion; Carthamus tinctorius [Ahmad 2020]
- expression in Escherichia coli; Vitis vinifera, Camellia sinensis, Komagataella phaffii, Fagopyrum esculentum subsp. esculentum, Chrysanthemum x morifolium, Vitis bellula [Petit 2007, Singh 2009, Bulut 2016, Katsu 2017, Lim 2020, Zhu 2018]
- expression in Escherichia coli JM109; Rhododendron x pulchrum [Nakatsuka 2008]
- expression in Nicotiana tabacum; Populus trichocarpa [Huang 2012]
- expression in Saccharomyces cerevisiae; Saussurea medusa [Li 2012]
- functional expression in tobacco protoplasts via electroporation, subcloning and overexpression in Escherichia coli strain GI724 and in Saccharomyces cerevisiae strain INV Sc1, the recombinant Escherichia coli strain shows no enzyme activity; Gerbera hybrid cultivar [Martens 2002]
- gene BrDFR1, on chromosome A02, genotyping, DNA and amino acid sequence determination and analysis, sequence comparisons and phylogenetic tree, RT-PCR expression profiling of genotypes, and real-time quantitative PCR analysis; Brassica rapa subsp. pekinensis [Ahmed 2014]
- gene BrDFR10, on chromosome A06, genotyping, DNA and amino acid sequence determination and analysis, sequence comparisons and phylogenetic tree, RT-PCR expression profiling of genotypes, and real-time quantitative PCR analysis; Brassica rapa subsp. pekinensis [Ahmed 2014]
- gene BrDFR11, on chromosome A03, genotyping, DNA and amino acid sequence determination and analysis, sequence comparisons and phylogenetic tree, RT-PCR expression profiling of genotypes, and real-time quantitative PCR analysis; Brassica rapa subsp. pekinensis [Ahmed 2014]
- gene BrDFR12, on chromosome A08, genotyping, DNA and amino acid sequence determination and analysis, sequence comparisons and phylogenetic tree, RT-PCR expression profiling of genotypes, and real-time quantitative PCR analysis; Brassica rapa subsp. pekinensis [Ahmed 2014]
- gene BrDFR2, on chromosome A09, genotyping, DNA and amino acid sequence determination and analysis, sequence comparisons and phylogenetic tree, RT-PCR expression profiling of genotypes, and real-time quantitative PCR analysis; Brassica rapa subsp. pekinensis [Ahmed 2014]
- gene BrDFR3, genotyping, DNA and amino acid sequence determination and analysis, sequence comparisons, RT-PCR expression profiling of genotypes, and real-time quantitative PCR analysis; Brassica rapa subsp. pekinensis [Ahmed 2014]
- gene BrDFR3, on chromosome A02, genotyping, DNA and amino acid sequence determination and analysis, sequence comparisons and phylogenetic tree, RT-PCR expression profiling of genotypes, and real-time quantitative PCR analysis; Brassica rapa subsp. pekinensis [Ahmed 2014]
- gene BrDFR4, on chromosome A09, genotyping, DNA and amino acid sequence determination and analysis, sequence comparisons and phylogenetic tree, RT-PCR expression profiling of genotypes, and real-time quantitative PCR analysis; Brassica rapa subsp. pekinensis [Ahmed 2014]
- gene BrDFR5, on chromosome A09, genotyping, DNA and amino acid sequence determination and analysis, sequence comparisons and phylogenetic tree, RT-PCR expression profiling of genotypes, and real-time quantitative PCR analysis; Brassica rapa subsp. pekinensis [Ahmed 2014]
- gene BrDFR6, on chromosome A09, genotyping, DNA and amino acid sequence determination and analysis, sequence comparisons and phylogenetic tree, RT-PCR expression profiling of genotypes, and real-time quantitative PCR analysis; Brassica rapa subsp. pekinensis [Ahmed 2014]
- gene BrDFR7, on chromosome A09, genotyping, DNA and amino acid sequence determination and analysis, sequence comparisons and phylogenetic tree, RT-PCR expression profiling of genotypes, and real-time quantitative PCR analysis; Brassica rapa subsp. pekinensis [Ahmed 2014]
- gene BrDFR8, on chromosome A06, genotyping, DNA and amino acid sequence determination and analysis, sequence comparisons and phylogenetic tree, RT-PCR expression profiling of genotypes, and real-time quantitative PCR analysis; Brassica rapa subsp. pekinensis [Ahmed 2014]
- gene BrDFR9, on chromosome A06, genotyping, DNA and amino acid sequence determination and analysis, sequence comparisons and phylogenetic tree, RT-PCR expression profiling of genotypes, and real-time quantitative PCR analysis; Brassica rapa subsp. pekinensis [Ahmed 2014]
- gene CsDFR, recombinant overexpression in Nicotiana tabacum cv. Xanthi leaves; Camellia sinensis [Kumar 2013]
- gene DcDFR, genotyping, quantitative enzyme expression analysis; Delphinium cardinale [Miyagawa 2015]
- gene DFR, cloned from the capitulum, DNA and amino acid sequence determination and analysis, quantitative RT-PCR expression analysis; Chrysanthemum x morifolium [Chen 2016]
- gene DFR, DNA and amino acid sequence determination and analysis, sequence comparisons and phylogenetic analysis, functional recombinant expression in Saccharomyces cerevisiae; Fragaria x ananassa, Fragaria vesca [Miosic 2014]
- gene DgDFR, genotyping, quantitative enzyme expression analysis; Delphinium grandiflorum [Miyagawa 2015]
- gene DnDFR, genotyping, quantitative enzyme expression analysis; Delphinium nudicaule [Miyagawa 2015]
- gene GbDFR1, DNA and amino acid sequence determination and analysis, sequence comparison, phylogenetic analysis, quantitative isozyme expression analysis; Ginkgo biloba [Hua 2013]
- gene GbDFR2, DNA and amino acid sequence determination and analysis, sequence comparison, phylogenetic analysis, quantitative isozyme expression analysis; Ginkgo biloba [Hua 2013]
- gene GbDFR3, DNA and amino acid sequence determination and analysis, sequence comparison, phylogenetic analysis, quantitative isozyme expression analysis; Ginkgo biloba [Hua 2013]
- gene IbDFR, DNA and amino acid sequence determination and analysis, sequence comparisons and phylogenetic analysis, quantitative real-time PCR enzyme expression analysis; Ipomoea batatas [Wang 2013]
- gene McDFR, relative enzyme expression analysis and quantitative RT-PCR enzyme expression analysis, transient overexpression of McDFR in leaves of cultivars Royalty and Flame. McDFR is overexpressed in fruits using the vector pBI121-McDFR; Malus hybrid cultivar [Tian 2015a]
- gene SmDFR, DNA and amino acid sequence determination and analysis, phylogenetic analysis, quantitative real-time PCR expression analysis, functional expression in Saccharomyces cerevisiae strain INV Sc1; Saussurea medusa [Li 2012]
- gene TaDFR-A, from cv. Iksan370, DNA and amino acid sequencdetermination and analysis, quantitative PCR enzyme expression analysis, overexpressing the Triticum aestivum dihydroflavonol 4-reductase gene TaDFR under the control of the CaMV35S promoter via Agrobacterium tumefaciens strain GV3101 (C58) transfection in a Arabidopsis thaliana dfr mutant increases anthocyanin accumulation in the mutant; Triticum aestivum [Shin 2016]
- genetic mapping and genotyping, the gene encoding dihydroflavonol 4-reductase is a candidate for the anthocyaninless locus of rapid cycling Brassica rapa (fast plants type); Brassica rapa [Wendell 2016]
- into expression vector pQE-30 UA, and transformed into Escherichia coli M15 pREP-4 competent cells; Camellia sinensis [Singh 2009]
- into pTrcHis2-TOPO and heterologously expressed in Escherichia coli TOP10F' strain. DFR cDNA cloned into pRSF-FHT and inserted into Escherichia coli BL21Star to create E-color strain; Rosa hybrid cultivar, Arabidopsis thaliana, Anthurium andraeanum, Lilium sp., Fragaria x ananassa, Ipomoea nil [Leonard 2008]
- isozyme MtDFR1, from a young seed cDNA library, functional expression in Escherichia coli; Medicago truncatula [Xie 2004]
- isozyme MtDFR2, from a young seed cDNA library, functional expression in Escherichia coli; Medicago truncatula [Xie 2004]
- overexpression in Escherichia coli strain GI724 and in Saccharomyces cerevisiae strain INV Sc1; Matthiola incana, Dianthus caryophyllus, Rosa hybrid cultivar, Solanum lycopersicum, Callistephus chinensis [Martens 2002]
- overexpression of dihydroflavonol-4-reductase genes in tobacco displayes down-regulation of the endogenous Nicotiana tabacum dihydroflavonol-4-reductase gene, and the promotion of anthocyanin synthesis, resulting in flowers with a deep red coloration; Rosa rugosa, Petunia x hybrida [Luo 2015]
- quantitative real-time PCR enzyme expression analysis; Clivia miniata [Viljoen 2013]
- vector pC1-DFR overexpressed in transgenic tobacco plants, having distinctive petal colors, showing some variation in their intensity; Brassica rapa subsp. pekinensis [Lee 2008]

Purification:
- 70% saturated ammonium sulfate precipitation and dialysis; Citrus sinensis [Lo Piero 2006]
- on Ni-NTA column; Camellia sinensis [Singh 2009]
- recombinanet enzyme from Escherichia coli; Vitis vinifera [Petit 2007]
- recombinant GST-tagged protein; Chrysanthemum x morifolium [Lim 2020]

Application:
- agriculture (flavanone 3-hydroxylase, dihydroflavonol 4-reductase and flavonoid 3',5'-hydroxylase are expressed in progeny with colored tuber skin, while dihydroflavonol 4-reductase and flavonoid 3,5-hydroxylase are not expressed, and flavanone 3-hydroxylase is only weakly expressed, in progeny with white tuber skin. Expression is regulated by transcription factor Stan2); Solanum tuberosum [Jung 2009]
- agriculture (genetic transformation of Melastoma malabathricum and Tibouchina semidecandra, with sense and antisense dihydroflavonol-4-reductase genes using the Agrobacterium-mediated method. Approximately 4.0% of shoots and 6.7% of nodes for Melastoma malabathricum regenerate after transforming with sense dihydroflavonol-4-reductase gene, whereas only 3.7% of shoots and 5.3% of nodes regenerate with antisense dihydroflavonol-4-reductase gene transformation. For the selection of Tibouchina semidecandra, 5.3% of shoots and 9.3% of nodes regenerate with sense dihydroflavonol-4-reductase gene transformation, while only 4.7% of shoots and 8.3% of nodes regenerate after being transformed with antisense dihydroflavonol-4-reductase gene. The colour changes caused by transformation are observed at the budding stage of putative Tibouchina semidecandra transformants The production of four-petal flowers also indicates another morphological difference of putative Tibouchina semidecandra transformants from the wild type plants which produce five-petal flowers); Torenia fournieri [Yong 2009]
- molecular biology (the gene encoding dihydroflavonol 4-reductase is a candidate for the anthocyaninless locus of rapid cycling Brassica rapa (fast plants type)); Brassica rapa [Wendell 2016]

Names used:
- Bo9g058630; Brassica oleracea var. oleracea [Feng 2021]
- BrDFR1; Brassica rapa subsp. pekinensis [Ahmed 2014]
- BrDFR10; Brassica rapa subsp. pekinensis [Ahmed 2014]
- BrDFR11; Brassica rapa subsp. pekinensis [Ahmed 2014]
- BrDFR12; Brassica rapa subsp. pekinensis [Ahmed 2014]
- BrDFR2; Brassica rapa subsp. pekinensis [Ahmed 2014]
- BrDFR3; Brassica rapa subsp. pekinensis [Ahmed 2014]
- BrDFR4; Brassica rapa subsp. pekinensis [Ahmed 2014]
- BrDFR5; Brassica rapa subsp. pekinensis [Ahmed 2014]
- BrDFR6; Brassica rapa subsp. pekinensis [Ahmed 2014]
- BrDFR7; Brassica rapa subsp. pekinensis [Ahmed 2014]
- BrDFR8; Brassica rapa subsp. pekinensis [Ahmed 2014]
- BrDFR9; Brassica rapa subsp. pekinensis [Ahmed 2014]
- CsDFR; Camellia sinensis [Kumar 2013]
- Cyp82C1; Carthamus tinctorius [Ahmad 2020]
- cytochrome P450 CYP82C1; Carthamus tinctorius [Ahmad 2020]
- DcDFR; Delphinium cardinale [Miyagawa 2015]
- DFL1; Lotus japonicus [Duan 2019]
- DFR; Matthiola incana, Gerbera hybrid cultivar, Dianthus caryophyllus, Rosa hybrid cultivar, Solanum lycopersicum, Callistephus chinensis, Medicago truncatula, Oryza sativa, Lotus japonicus, Citrus sinensis, Allium cepa, Brassica rapa, Vitis vinifera, Camellia sinensis var. sinensis, Rhododendron x pulchrum, Arabidopsis thaliana, Anthurium andraeanum, Lilium sp., Fragaria x ananassa, Ipomoea nil, Brassica napus, Brassica rapa subsp. pekinensis, Camellia sinensis, Solanum tuberosum, Saussurea medusa, Chrysanthemum x morifolium, Triticum aestivum, Delphinium grandiflorum, Delphinium nudicaule, Delphinium cardinale, Ginkgo biloba, Ipomoea batatas, Fragaria vesca, Malus hybrid cultivar, Clivia miniata [Martens 2002, Xie 2004, Takahashi 2006, Shimada 2005, Lo Piero 2006, Kim 2005, Zhou 2007, Petit 2007, Eungwanichayapant 2009, Nakatsuka 2008, Trabelsi 2008, Leonard 2008, Akhov 2009, Cao 2010, Lee 2008, Chemler 2009, Singh 2009, Zhang 2009, Li 2012, Kumar 2013, Chen 2016, Ahmed 2014, Shin 2016, Miyagawa 2015, Wendell 2016]
- DFR; further papers [Hua 2013, Wang 2013, Miosic 2014, Tian 2015a, Viljoen 2013, Xie 2018]
- DFR1; Lotus japonicus, Populus trichocarpa, Fragaria x ananassa, Fragaria vesca, Brassica oleracea var. oleracea [Shimada 2005, Huang 2012, Miosic 2014, Feng 2021]
- DFR1a; Fagopyrum esculentum subsp. esculentum [Katsu 2017]
- DFR2; Lotus japonicus, Populus trichocarpa, Fragaria x ananassa, Fragaria vesca, Fagopyrum esculentum subsp. esculentum [Shimada 2005, Huang 2012, Miosic 2014, Katsu 2017]
- DFR3; Lotus japonicus [Shimada 2005]
- DFR4a; Lotus japonicus [Shimada 2005]
- DFR4b; Lotus japonicus [Shimada 2005]
- DFR5; Lotus japonicus [Shimada 2005]
- DgDFR; Delphinium grandiflorum [Miyagawa 2015]
- dihydroflavanol 4-reductase; Rhododendron x pulchrum [Nakatsuka 2008]
- dihydroflavanol-4-reductase-like protein; Lotus japonicus [Duan 2019]
- dihydroflavonol 4-reductase; Matthiola incana, Gerbera hybrid cultivar, Dianthus caryophyllus, Rosa hybrid cultivar, Solanum lycopersicum, Callistephus chinensis, Medicago truncatula, Lotus japonicus, Citrus sinensis, Brassica rapa, Vitis vinifera, Camellia sinensis var. sinensis, Arabidopsis thaliana, Anthurium andraeanum, Lilium sp., Fragaria x ananassa, Ipomoea nil, Brassica rapa subsp. pekinensis, Camellia sinensis, Solanum tuberosum, Saussurea medusa, Chrysanthemum x morifolium, Fragaria vesca, Punica granatum [Martens 2002, Xie 2004, Shimada 2005, Lo Piero 2006, Zhou 2007, Petit 2007, Eungwanichayapant 2009, Trabelsi 2008, Leonard 2008, Cao 2010, Lee 2008, Chemler 2009, Singh 2009, Zhang 2009, Li 2012, Chen 2016, Miosic 2014, Kaur 2020]
- dihydroflavonol reductase; Brassica napus [Akhov 2009]
- dihydroflavonol-4-reductase; Medicago truncatula, Ginkgo biloba, Ipomoea batatas [Xie 2004, Hua 2013, Wang 2013]
- DnDFR; Delphinium nudicaule [Miyagawa 2015]
- flavan-3-ol NADPH-dihydromycertin reductase; Camellia sinensis [Kumar 2013]
- flavonoid 3'-hydroxylase; Perilla frutescens var. crispa [Fukushima 2015]
- GbDFR1; Ginkgo biloba [Hua 2013]
- GbDFR2; Ginkgo biloba [Hua 2013]
- GbDFR3; Ginkgo biloba [Hua 2013]
- IbDFR; Ipomoea batatas [Wang 2013]
- McDFR; Malus hybrid cultivar [Tian 2015a, Tian 2015b]
- NtDFR1; Nicotiana tabacum [Luo 2015]
- PAS_chr3_0449; Komagataella phaffii [Bulut 2016]
- PgDFR; Punica granatum [Kaur 2020]
- PhDFR; Petunia x hybrida [Luo 2015]
- RrDFR1; Rosa rugosa [Luo 2015]
- TaDFR; Triticum aestivum [Shin 2016]
- TaDFR-A; Triticum aestivum [Shin 2016]
- TaDFR-I; Triticum aestivum [Shin 2016]

References:
[Heller 1985] Heller, W.; Forkmann, G.; Britsch, L.; Grisebach, H. Enzymatic reduction of (+)-dihydroflavonols to flavan-3,4-cis-diols with flower extracts from Matthiola incana and its role in anthocyanin biosynthesis (1985), Planta, 165, 284-287.
[Ishikura 1988] Ishikura, N.; Murakami, H.; Fujii, Y. Conversion of (+)-dihydroquercetin to 3,4-cis-leucocyanidin by a reductase extracted from cell suspension cultures of Cryptomeria japonica (1988), Plant Cell Physiol., 29, 795-799.
[Stafford 1984] Stafford, H.A.; Lester, H.H. Flavan-3-ol biosynthesis. The conversion of (+)-dihydroquercetin and flavan-3,4-cis-diol (leucocyanidin) to (+)-catechin by reductases extracted from cell suspension cultures of douglas fir (1984), Plant Physiol., 76, 184-186.
[Singh 1997] Singh, S.; McCallum, J.; Gruber, M.Y.; Towers, G.H.N.; Muir, A.D.; Bohm, B.A.; Koupai-Abyazani, M.R.; Glass, A.D.M. Biosynthesis of flavan-3-ols by leaf extracts of Onobrychis viciifolia (1997), Phytochemistry, 44, 425-432.
[Martens 2002] Martens, S.; Teeri, T.; Forkmann, G. Heterologous expression of dihydroflavonol 4-reductases from various plants (2002), FEBS Lett., 531, 453-458.
[Xie 2004] Xie, D.Y.; Jackson, L.A.; Cooper, J.D.; Ferreira, D.; Paiva, N.L. Molecular and biochemical analysis of two cDNA clones encoding dihydroflavonol-4-reductase from Medicago truncatula (2004), Plant Physiol., 134, 979-994.
[Takahashi 2006] Takahashi, H.; Hayashi, M.; Goto, F.; Sato, S.; Soga, T.; Nishioka, T.; Tomita, M.; Kawai-Yamada, M.; Uchimiya, H. Evaluation of metabolic alteration in transgenic rice overexpressing dihydroflavonol-4-reductase (2006), Ann. Bot., 98, 819-825.
[Shimada 2005] Shimada, N.; Sasaki, R.; Sato, S.; Kaneko, T.; Tabata, S.; Aoki, T.; Ayabe, S. A comprehensive analysis of six dihydroflavonol 4-reductases encoded by a gene cluster of the Lotus japonicus genome (2005), J. Exp. Bot., 56, 2573-2585.
[Lo Piero 2006] Lo Piero, A.R.; Puglisi, I.; Petrone, G. Gene characterization, analysis of expression and in vitro synthesis of dihydroflavonol 4-reductase from [Citrus sinensis (L.) Osbeck] (2006), Phytochemistry, 67, 684-695.
[Hayashi 2005] Hayashi, M.; Takahashi, H.; Tamura, K.; Huang, J.; Yu, L.H.; Kawai-Yamada, M.; Tezuka, T.; Uchimiya, H. Enhanced dihydroflavonol-4-reductase activity and NAD homeostasis leading to cell death tolerance in transgenic rice (2005), Proc. Natl. Acad. Sci. USA, 102, 7020-7025.
[Kim 2005] Kim, S.; Yoo, K.S.; Pike, L.M. Development of a PCR-based marker utilizing a deletion mutation in the dihydroflavonol 4-reductase (DFR) gene responsible for the lack of anthocyanin production in yellow onions (Allium cepa) (2005), Theor. Appl. Genet., 110, 588-595.
[Zhou 2007] Zhou, B.; Li, Y.; Xu, Z.; Yan, H.; Homma, S.; Kawabata, S. Ultraviolet A-specific induction of anthocyanin biosynthesis in the swollen hypocotyls of turnip (Brassica rapa) (2007), J. Exp. Bot., 58, 1771-1781.
[Petit 2007] Petit, P.; Granier, T.; dEstaintot, B.L.; Manigand, C.; Bathany, K.; Schmitter, J.M.; Lauvergeat, V.; Hamdi, S.; Gallois, B. Crystal structure of grape dihydroflavonol 4-reductase, a key enzyme in flavonoid biosynthesis (2007), J. Mol. Biol., 368, 1345-1357.
[Eungwanichayapant 2009] Eungwanichayapant, P.D.; Popluechai, S. Accumulation of catechins in tea in relation to accumulation of mRNA from genes involved in catechin biosynthesis (2009), Plant Physiol. Biochem., 47, 94-97.
[Nakatsuka 2008] Nakatsuka, A.; Mizuta, D.; Kii, Y.; Miyajima, I.; Kobayashi, N. Isolation and expression analysis of flavonoid biosynthesis genes in evergreen azalea (2008), Sci. Hortic., 118, 314-320.
[Trabelsi 2008] Trabelsi, N.; Petit, P.; Manigand, C.; Langlois d'Estaintot, B.; Granier, T.; Chaudiere, J.; Gallois, B. Structural evidence for the inhibition of grape dihydroflavonol 4-reductase by flavonols (2008), Acta Crystallogr. Sect. D, 64, 883-891.
[Leonard 2008] Leonard, E.; Yan, Y.; Chemler, J.; Matern, U.; Martens, S.; Koffas, M. Characterization of dihydroflavonol 4-reductases for recombinant plant pigment biosynthesis applications (2008), Biocatal. Biotransform., 26, 243-251.
[Akhov 2009] Akhov, L.; Ashe, P.; Tan, Y.; Datla, R.; Selvaraj, G. Proanthocyanidin biosynthesis in the seed coat of yellow-seeded, canola quality Brassica napus YN01-429 is constrained at the committed step catalyzed by dihydroflavonol 4-reductase (2009), Botany, 87, 616-625.
[Cao 2010] Cao, S.; Hu, Z.; Zheng, Y.; Lu, B. Effect of BTH on anthocyanin content and activities of related enzymes in Strawberry after harvest (2010), J. Agric. Food Chem., 58, 5801-5805.
[Lee 2008] Lee, W.; You, J.; Chung, H.; Lee, Y.; Baek, N.; Yoo, J.; Park, Y. Molecular cloning and biochemical analysis of dihydroflavonol 4-reductase (DFR) from Brassica rapa ssp. pekinesis (Chinese cabbage) using a heterologous system (2008), J. Plant Biol., 51, 42-47.
[Chemler 2009] Chemler, J.A.; Fowler, Z.L.; McHugh, K.P.; Koffas, M.A. Improving NADPH availability for natural product biosynthesis in Escherichia coli by metabolic engineering (2009), Metab. Eng., 12, 96-104.
[Singh 2009] Singh, K.; Kumar, S.; Yadav, S.; Ahuja, P. Characterization of dihydroflavonol 4-reductase cDNA in tea [Camellia sinensis (L.) O. Kuntze] (2009), Plant Biotechnol. Rep., 3, 95-101.
[Zhang 2009] Zhang, Y.; Cheng, S.; De Jong, D.; Griffiths, H.; Halitschke, R.; De Jong, W. The potato R locus codes for dihydroflavonol 4-reductase (2009), Theor. Appl. Genet., 119, 931-937.
[Yong 2009] Yong, W.; Abdullah, J.; Mahmood, M. Agrobacterium-mediated transformation of Melastoma malabathricum and Tibouchina semidecandra with sense and antisense dihydroflavonol-4-reductase (DFR) genes (2009), Plant Cell Tissue Organ Cult., 96, 59-67.
[Jung 2009] Jung, C.; Griffiths, H.; De Jong, D.; Cheng, S.; Bodis, M.; Kim, T.; De Jong, W. The potato developer (D) locus encodes an R2R3 MYB transcription factor that regulates expression of multiple anthocyanin structural genes in tuber skin (2009), Theor. Appl. Genet., 120, 45-57.
[Li 2012] Li, H.; Qiu, J.; Chen, F.; Lv, X.; Fu, C.; Zhao, D.; Hua, X.; Zhao, Q. Molecular characterization and expression analysis of dihydroflavonol 4-reductase (DFR) gene in Saussurea medusa (2012), Mol. Biol. Rep., 39, 2991-2999.
[Huang 2012] Huang, Y.; Gou, J.; Jia, Z.; Yang, L.; Sun, Y.; Xiao, X.; Song, F.; Luo, K. Molecular cloning and characterization of two genes encoding dihydroflavonol-4-reductase from Populus trichocarpa (2012), PLoS ONE, 7, e30364.
[Kumar 2013] Kumar, V.; Nadda, G.; Kumar, S.; Yadav, S. Transgenic Tobacco overexpressing tea cDNA encoding dihydroflavonol 4-reductase and anthocyanidin reductase induces early flowering and provides biotic stress tolerance (2013), PLoS ONE, 8, e65535.
[Bulut 2016] Bulut, D.; Duangdee, N.; Groeger, H.; Berkessel, A.; Hummel, W. Screening, molecular cloning, and biochemical characterization of an alcohol dehydrogenase from Pichia pastoris useful for the kinetic resolution of a racemic beta-hydroxy-beta-trifluoromethyl ketone (2016), ChemBioChem, 17, 1349-1358.
[Chen 2016] Chen, L.; Wang, T.; Guo, Q.; Zhang, X.; Song, L. Analysis on cloning of dihydroflavonol 4-reductase gene in capitulum of Chrysanthemum morifolium cv. Hangju and its expression characteristics (2016), Chin. Tradit. Herbal Drugs, 47, 1187-1192.
[Ahmed 2014] Ahmed, N.U.; Park, J.I.; Jung, H.J.; Yang, T.J.; Hur, Y.; Nou, I.S. Characterization of dihydroflavonol 4-reductase (DFR) genes and their association with cold and freezing stress in Brassica rapa (2014), Gene, 550, 46-55.
[Shin 2016] Shin, D.; Choi, M.; Kang, C.; Park, C.; Choi, S.; Park, Y. Overexpressing the wheat dihydroflavonol 4-reductase gene TaDFR increases anthocyanin accumulation in an Arabidopsis dfr mutant (2016), Genes Genomics, 38, 333-340.
[Miyagawa 2015] Miyagawa, N.; Miyahara, T.; Okamoto, M.; Hirose, Y.; Sakaguchi, K.; Hatano, S.; Ozeki, Y. Dihydroflavonol 4-reductase activity is associated with the intensity of flower colors in Delphinium (2015), Plant Biotechnol., 32, 249-255.
[Wendell 2016] Wendell, D.L.; Vaziri, A.; Shergill, G. The gene encoding dihydroflavonol 4-reductase is a candidate for the anthocyaninless locus of rapid cycling Brassica rapa (fast plants type) (2016), PLoS ONE, 11, e0161394.
[Hua 2013] Hua, C.; Linling, L.; Shuiyuan, C.; Fuliang, C.; Feng, X.; Honghui, Y.; Conghua, W. Molecular cloning and characterization of three genes encoding dihydroflavonol-4-reductase from Ginkgo biloba in anthocyanin biosynthetic pathway (2013), PLoS ONE, 8, e72017.
[Wang 2013] Wang, H.; Fan, W.; Li, H.; Yang, J.; Huang, J.; Zhang, P. Functional characterization of dihydroflavonol-4-reductase in anthocyanin biosynthesis of purple sweet potato underlies the direct evidence of anthocyanins function against abiotic stresses (2013), PLoS ONE, 8, e78484.
[Miosic 2014] Miosic, S.; Thill, J.; Milosevic, M.; Gosch, C.; Pober, S.; Molitor, C.; Ejaz, S.; Rompel, A.; Stich, K.; Halbwirth, H. Dihydroflavonol 4-reductase genes encode enzymes with contrasting substrate specificity and show divergent gene expression profiles in Fragaria species (2014), PLoS ONE, 9, e112707.
[Tian 2015a] Tian, J.; Han, Z.Y.; Zhang, J.; Hu, Y.; Song, T.; Yao, Y. The balance of expression of dihydroflavonol 4-reductase and flavonol synthase regulates flavonoid biosynthesis and red foliage coloration in crabapples (2015), Sci. Rep., 5, 12228.
[Viljoen 2013] Viljoen, C.; Snyman, M.; Spies, J. Identification and expression analysis of chalcone synthase and dihydroflavonol 4-reductase in Clivia miniata (2013), South Afr. J. Bot., 87, 18-21.
[Luo 2015] Luo, P.; Ning, G.; Wang, Z.; Shen, Y.; Jin, H.; Li, P.; Huang, S.; Zhao, J.; Bao, M. Disequilibrium of flavonol synthase and dihydroflavonol-4-reductase expression associated tightly to white vs. red color flower formation in plants (2015), Front. Plant Sci., 6, 1257 .
[Tian 2015b] Tian, J.; Han, Z.Y.; Zhang, J.; Hu, Y.; Song, T.; Yao, Y. The balance of expression of dihydroflavonol 4-reductase and flavonol synthase regulates flavonoid biosynthesis and red foliage coloration in crabapples (2015), Sci. Rep., 5, 12228 .
[Fukushima 2015] Fukushima, A.; Nakamura, M.; Suzuki, H.; Saito, K.; Yamazaki, M. High-throughput sequencing and de novo assembly of red and green forms of the Perilla frutescens var. crispa transcriptome (2015), PLoS ONE, 10, e0129154 .
[Katsu 2017] Katsu, K.; Suzuki, R.; Tsuchiya, W.; Inagaki, N.; Yamazaki, T.; Hisano, T.; Yasui, Y.; Komori, T.; Koshio, M.; Kubota, S.; Walker, A.R.; Furukawa, K.; Matsui, K. A new buckwheat dihydroflavonol 4-reductase (DFR), with a unique substrate binding structure, has altered substrate specificity (2017), BMC Plant Biol., 17, 239 .
[Ahmad 2020] Ahmad, N.; Li, T.; Liu, Y.; Hoang, N.; Ma, X.; Zhang, X.; Liu, J.; Yao, N.; Liu, X.; Li, H. Molecular and biochemical rhythms in dihydroflavonol 4-reductase-mediated regulation of leucoanthocyanidin biosynthesis in Carthamus tinctorius L (2020), Ind. Crops Prod., 156, 112838 .
[Lim 2020] Lim, S.; Park, B.; Kim, D.; Park, S.; Yang, J.; Jung, J.; Lee, J.; Lee, J. Cloning and functional characterization of dihydroflavonol 4-reductase gene involved in anthocyanin biosynthesis of chrysanthemum (2020), Int. J. Mol. Sci., 21, 1-17 .
[Xie 2018] Xie, S.; Zhao, T.; Zhang, Z.; Meng, J. Reduction of dihydrokaempferol by Vitis vinifera dihydroflavonol 4-reductase to produce orange pelargonidin-type anthocyanins (2018), J. Agric. Food Chem., 66, 3524-3532 .
[Duan 2019] Duan, L.; Pei, J.; Ren, Y.; Li, H.; Zhou, X.; Zhu, H.; Duanmu, D.; Wen, J.; Mysore, K.S.; Cao, Y.; Zhang, Z. A dihydroflavonol-4-reductase-like protein interacts with NFR5 and regulates rhizobial infection in Lotus japonicus (2019), Mol. Plant Microbe Interact., 32, 401-412 .
[Zhu 2018] Zhu, Y.; Peng, Q.; Li, K.; Xie, D.Y. Molecular cloning and functional characterization of a dihydroflavonol 4-reductase from Vitis bellula (2018), Molecules, 23, 861 .
[Mei 2019] Mei, X.; Zhou, C.; Zhang, W.; Rothenberg, D.O.; Wan, S.; Zhang, L. Comprehensive analysis of putative dihydroflavonol 4-reductase gene family in tea plant (2019), PLoS ONE, 14, e0227225 .
[Feng 2021] Feng, X.; Zhang, Y.; Wang, H.; Tian, Z.; Xin, S.; Zhu, P. The dihydroflavonol 4-reductase BoDFR1 drives anthocyanin accumulation in pink-leaved ornamental kale (2021), Theor. Appl. Genet., 134, 159-169 .
[Kaur 2020] Kaur, R.; Aslam, L.; Kapoor, N.; Mahajan, R. Identification and comparative expression analysis of chalcone synthase, flavanone 3-hydroxylase and dihydroflavonol 4-reductase genes in wild pomegranate (Punica granatum L.) organs (2020), Rev. Bras. Bot., 43, 883-896 .